Reaction: H2O + Allantoin <-> Allantoate (SABIO-RK)

Escherichia coli: allantoinase (EC 3.5.2.5).
  - H2O + Allantoin => Allantoate; rate law Michaelis-Menten; recombinant; pH 8, 40 °C; Vmax/Km(Allantoin) 0.02667 l g^-1 s^-1, Km(Allantoin) 0.0042 M, Vmax 0.0001117 mol s^-1 g^-1, concentration(unknown compound) 0.01 mg/ml, concentration(Allantoin) 0 to 0.01 M